FRG2 (Homo sapiens): relations recorded in Comparative Toxicogenomics Database

FRG2 is affected by Licochalcone B [PMID 33647349]; S-(1,2-dichlorovinyl)-L-cysteine [PMID 35811015]; aldehyde [PMID 25014914]; benzo[a]pyrene [PMID 27901495]; butanal [PMID 26079696]; lipopolysaccharide [PMID 35811015]; methylisothiazolinone [PMID 31629900]; pentanal [PMID 26079696]; propanal [PMID 26079696]; urethane [PMID 28818685].